Olfr775 (MGI:MGI:3030609)
GO-CAM causal activity model. Organism: Mus musculus.

Annotated activities:
- Or6c205 acts causally upstream of or within G protein-coupled receptor signaling pathway [sequence alignment: PMID 14611657]
- Or6c205 acts causally upstream of or within sensory perception of smell [sequence alignment: PMID 14611657]
- Or6c205 has olfactory receptor activity [sequence alignment: PMID 14611657]
Other statements:
- Or6c205 (located in membrane) [sequence alignment: PMID 14611657]